Transcription factor: usp (ultraspiracle)
Species: Drosophila melanogaster
Database: DroID transcription factor to gene interactions

Targets from REDfly-18-JAN-11 (1):
Cp15
